Text mining of the figure suggests these Homo sapiens genes: MTOR, SKI, LPP

Caption: Phospholipid production metabolic pathway diagram [24]
Paper: Potential Regulatory Gene Network Associated with the Ameliorative Effect of Oat Antibacterial Peptides on Rat Colitis. Helin Wang, et al. Foods. 2024 Jan;13(2). PMC10814071, F4
Pathway figure: Regulatory Gene Network Associated with the Ameliorative Effect of Oat Antibacterial Peptides on Rat Colitis
